MNXR168761: ceramide phosphoethanolamine synthase

Reaction: CMP + an N-acylsphing-4-enine 1-phosphoethanolamine = CDP-ethanolamine + an N-acyl-sphingoid base
Not balanced or not checked.
EC numbers: 2.7.8.48 (ceramide phosphoethanolamine synthase)

The same reaction in each source database:
- Rhea 45896: CDP-ethanolamine + an N-acyl-sphingoid base = an N-acyl-sphingoid 1-phosphoethanolamine + CMP + H(+)
